Anthraquinones
organism not stated, Comparative Toxicogenomics Database, MeSH D000880

Anthraquinones analog results in decreased activity of protein:
- AKT1, AURKA, AURKB, AXL, CDK2, CDK4, CSNK2A1, EGFR, EPHB4, ERBB2, IGF1R, INSR, KDR, MAP3K8, PDGFRB, PKN1, PLK4, PTK2, SRC (PMID 27473261)

Anthraquinones analog results in decreased activity of protein mutant form:
- BRAF (PMID 27473261)

Effects on cell and tissue processes:
- Anthraquinones results in decreased alpha-glucosidase activity (PMID 31071387)
